Reaction: NAD+ + Tetrahydrocorticosterone <-> NADH + H+ + 3alpha,21-Dihydroxy-5beta-pregnane-11,20-dione (SABIO-RK)